TRIM71
Type: protein
Organism: Homo sapiens
Identifier: Q2Q1W2
Protein name: E3 ubiquitin-protein ligase TRIM71

Targets:
1. TRIM71 destabilizes LIN28B by polyubiquitination. PMID 24602972
2. TRIM71 down-regulates the quantity of TP53 by ubiquitination. PMID 28430184